S-adenosyl-L-methionine biosynthesis in Shewanella pealeana (strain ATCC 700345 / ANG-SQ1)

Class: Amino-acid biosynthesis

Sub-pathway: S-adenosyl-L-methionine from L-methionine
Step 1 of 1: S-adenosylmethionine synthase, gene metK (Spea_0787), UniProt A8H0M7, EC 2.5.1.6
  L-methionine + ATP + H2O = S-adenosyl-L-methionine + phosphate + diphosphate [RHEA:21080]
  Cofactors: Mg(2+), K(+)
  Location: Cytoplasm
  Function: Catalyzes the formation of S-adenosylmethionine (AdoMet) from methionine and ATP. The overall synthetic reaction is composed of two sequential steps, AdoMet formation and the subsequent tripolyphosphate hydrolysis which occurs prior to release of AdoMet from the enzyme.
  Evidence for the pathway: by sequence model
